mir221 (ZFIN:ZDB-MIRNAG-041217-16)
GO-CAM causal activity model. Organism: Danio rerio.

Annotated activities:
- dre-mir-221 acts causally upstream of or within regulation of blood vessel endothelial cell migration [direct assay: PMID 22340502]
- dre-mir-221 acts causally upstream of or within angiogenesis [mutant phenotype: PMID 22340502]
- dre-mir-221 acts causally upstream of or within sprouting angiogenesis [genetic interaction: PMID 22340502]
- dre-mir-221 acts causally upstream of or within regulation of endothelial cell proliferation [mutant phenotype: PMID 22340502]
- dre-mir-221 has no recorded molecular function [no data found: GO_REF:0000015]
- dre-mir-221 acts causally upstream of or within miRNA-mediated post-transcriptional gene silencing [author statement without traceable support: PMID 12624257]
Other statements:
- dre-mir-221 has no recorded location [no data found: GO_REF:0000015]